Relations of Homo sapiens PABPC1P2 in Comparative Toxicogenomics Database, through Pathway Commons
This database curates links between chemicals and genes. Its gene-to-gene pairs are inferred by rule, often only because both genes are linked to the same chemical, so the cited papers may not show a direct effect.

PABPC1P2 is affected by (+)-catechin [PMID 24763279]; CGP 52608 [PMID 28238834]; Delta(9)-tetrahydrocannabinol [PMID 18454173]; bisphenol A [PMID 31601247]; fulvestrant [PMID 31601247].
PABPC1P2 is in a complex with RORA.